Curated chemical-gene interactions, Comparative Toxicogenomics Database
Organism: Mus musculus

The compound results in decreased expression of mRNA:
- Lpl, Me1 (PMID 11741158)
- Adipoq (PMID 15865214)

The compound results in decreased secretion of protein:
- Aifm1, Cycs (PMID 18497877)
- Lep (PMID 19033543)

The compound results in decreased expression of protein:
- Adipoq (PMID 15865214)
- Plin1 (PMID 17488708)

The compound results in increased expression of mRNA:
- Il6, Tnf (PMID 15865214)

The compound results in increased expression of protein:
- Il6, Tnf (PMID 15865214)

The compound affects the localization of protein:
- Aifm1 (PMID 18497877)

The compound results in decreased transport of protein:
- Aifm1 (PMID 18497877)

The compound results in decreased activity of protein:
- Casp9 (PMID 18497877)

The compound results in increased expression of:
- Hmox1 (PMID 15577407)

The compound results in increased degradation of protein:
- Plin1 (PMID 17488708)

Interactions in context:
- the compound inhibits the reaction [ABCG2 protein results in increased export of abacavir] (PMID 19056916)
- the compound inhibits the reaction [ABCG2 protein results in increased export of Imatinib Mesylate] (PMID 19056916)
- the compound inhibits the reaction [ABCG2 protein results in increased export of Zidovudine] (PMID 19056916)
- Rosiglitazone inhibits the reaction [the compound results in decreased secretion of ADIPOQ protein] (PMID 15865214)
- Ascorbic Acid inhibits the reaction [the compound results in increased expression of HMOX1] (PMID 15577407)
- Rosiglitazone inhibits the reaction [the compound results in increased expression of IL6 mRNA] (PMID 15865214)
- [Stavudine co-treated with Lamivudine co-treated with the compound] results in decreased expression of LPL mRNA (PMID 11741158)
- [Stavudine co-treated with Lamivudine co-treated with the compound] results in decreased expression of ME1 mRNA (PMID 11741158)
- Ammonium Chloride inhibits the reaction [the compound results in increased degradation of PLIN1 protein] (PMID 17488708)
- leupeptin inhibits the reaction [the compound results in increased degradation of PLIN1 protein] (PMID 17488708)
- Rosiglitazone inhibits the reaction [the compound results in increased expression of TNF mRNA] (PMID 15865214)

Effects on cell and tissue processes:
- the compound results in decreased adipose tissue development, in Epididymis, Adipocytes, Cells, Cultured (PMID 19033543)
- the compound results in decreased adipose tissue development, in Abdomen, Adipocytes, Cells, Cultured (PMID 19033543)
- the compound results in decreased adipose tissue development, in Adipocytes, Cell Line (PMID 15865214)
- the compound results in decreased apoptotic process, in Photoreceptor Cells, Vertebrate (PMID 18497877)
- the compound results in decreased apoptotic process, in Macrophages (PMID 18497877)
- Ascorbic Acid inhibits the reaction [the compound results in increased cell death], in 3T3 Cells (PMID 15577407)
- the compound results in increased cell death, in Swiss 3T3 Cells (PMID 11741158)
- the compound results in increased cell death, in 3T3 Cells (PMID 15577407)
- the compound affects collagen fibril organization, in Lung (PMID 28940894)
- the compound results in increased lipid catabolic process, in Abdomen, Adipocytes, Cells, Cultured (PMID 19033543)
- the compound results in increased lipid catabolic process, in 3T3-L1 Cells (PMID 17488708)
- PLIN1 protein inhibits the reaction [the compound results in increased lipid catabolic process], in 3T3-L1 Cells (PMID 17488708)
- the compound results in increased response to oxidative stress, in 3T3 Cells (PMID 15577407)

Compound: Nelfinavir (MeSH D019888)
